PPP1R3B‐mediated regulation of MΦ polarization and glycogen metabolic reprogramming in atherosclerosis
PPP1R3B Suppresses Atherosclerosis by Promoting the M2 Polarization of Macrophages Through Glycogen Metabolic Reprogramming. Lin Shen, et al. Adv Sci (Weinh). 2025 Nov;12(41). PMC12591178, S1

Schematic illustration of PPP1R3B‐mediated regulation of MΦ polarization and glycogen metabolic reprogramming in atherosclerosis. A) Hypoxic microenvironment and macrophage heterogeneity in atherosclerotic plaque. The top section illustrates the progression of atherosclerotic plaque development. It begins with endothelial injury and monocyte recruitment, followed by their differentiation into M1 (pro‐inflammatory) or M2 (anti‐inflammatory) MΦs, the formation of foam cells, and involvement of vascular smooth muscle cells. The central portion highlights the dynamic microenvironment within the plaque, emphasizing hypoxia, the coexistence of M1 and M2 MΦs, and the presence of both pro‐ and anti‐inflammatory cytokines. This provides essential context for understanding the functional relevance of MΦ plasticity during atherogenesis. B) PPP1R3B‐mediated transcriptional regulation of M2 polarization via nuclear STAT3 signaling. This section focuses on intracellular signaling within MΦs. Specifically, PPP1R3B expression is upregulated and activates key downstream regulators such as STAT3 and PPAR‐γ, both of which are crucial for driving M2 polarization and anti‐inflammatory gene expression. In addition, PPP1R3B modulates the GSK3β/β‐catenin and PGC‐1α signaling pathways, thereby bridging immune phenotype modulation with metabolic reprogramming. The final section details the metabolic consequences of PPP1R3B activation. It enhances glucose uptake via GLUT1/GLUT3 transporters, promotes glycogen synthesis through GS, and regulates glycogenolysis via GP. C) Mitochondrial STAT3‐driven glycogenolysis and OXPHOS activation in energy remodeling. These processes redirect intracellular glucose metabolism toward pyruvate and lactate production. Simultaneously, glycolytic intermediates enter the TCA cycle and mitochondrial OXPHOS, where PPP1R3B‐driven STAT3 activation enhances electron transport chain activity and ATP generation. This metabolic shift supports the energy requirements of M2 MΦs, contributing to anti‐inflammatory effects and plaque stabilization

Possible Homo sapiens genes, matched automatically to the figure's text: PPP1R3B, GSK3B, SLC2A1, SLC2A3, PPARGC1A, GNAS, GNAL, UGP2, STAT3, ATP8A2, ARSL, WDTC1
